Enzyme: phospholipase D
EC 3.1.4.4
Class: Hydrolases > Acting on ester bonds > Phosphoric-diester hydrolases
Systematic name: phosphatidylcholine phosphatidohydrolase
Also called: lipophosphodiesterase II; lecithinase D; choline phosphatase

Reaction:
* a phosphatidylcholine + H2O = choline + a phosphatidate

Reactions in KEGG:
* Phosphatidylethanolamine + H2O <=> Ethanolamine + Phosphatidate (R02051)
* O-1-Alk-1-enyl-2-acyl-sn-glycero-3-phosphoethanolamine + H2O <=> 2-Acyl-1-(1-alkenyl)-sn-glycero-3-phosphate + Ethanolamine (R07385)
* Phosphatidylcholine + H2O <=> Phosphatidate + Choline (R01310)

Substrates:
* phosphatidylcholine; H2O

Products:
* choline; phosphatidate

Pathways:
* Glycerophospholipid metabolism (map00564)
* Ether lipid metabolism (map00565)
* Metabolic pathways (map01100)
* Biosynthesis of secondary metabolites (map01110)

Comment:
* Also acts on other phosphatidyl esters.

Orthologs:
* phospholipase D1/2 (PLD1_2, K01115): human PLD1, PLD2; budding yeast SPO14; Arabidopsis PLDALPHA2, PLDEPSILON, PLDBETA1, PLDP2, PLDALPHA1, PLDP1, PLDBETA2, PLDGAMMA2, PLDGAMMA3, PLDGAMMA1, PLDDELTA, PLDALPHA3
* phospholipase D (pld, K17717)
* phospholipase D3/4 (PLD3_4, K16860): human PLD4, PLD3

History:
* EC 3.1.4.4 created 1961

References:
* Astrachan L. The bond hydrolyzed by cardiolipin-specific phospholipase D. Biochim Biophys Acta 296:79-88 (1973) PMID:4632675
* EINSET E and CLARK WL. The enzymatically catalyzed release of choline from lecithin. J Biol Chem 231:703-15 (1958) PMID:13539005
* HANAHAN DJ and CHAIKOFF IL. On the nature of the phosphorus-containing lipides of cabbage leaves and their relation to a phospholipide-splitting enzyme contained in these leaves. J Biol Chem 172:191-8 (1948) PMID:18920784
* TOOKEY HL and BALLS AK. Plant phospholipase D.  I.  Studies on cottonseed and cabbage phospholipase D. J Biol Chem 218:213-24 (1956) PMID:13278329
